# NrdR regulon

Organism: Stenotrophomonas maltophilia K279a
Source: RegPrecise 3
Regulator type: Transcription factor
Regulation mode: repressor
Size: 6 genes in 2 operons
Method: comparative genomics reconstruction; positions are relative to the first gene's start codon

Regulated operons:
Operon nrdA1-nrdB1
  Site: CCCCACTATCTTGTGG at -274 (score 5.8)
  nrdA1 (Smlt0247): Ribonucleotide reductase of class Ia (aerobic), alpha subunit (EC 1.17.4.1)
  nrdB1 (Smlt0248): Ribonucleotide reductase of class Ia (aerobic), beta subunit (EC 1.17.4.1)
Operon nrdA2-nrdB2-Smlt2840-trxA
  Sites: TTACCGCATCTTGTGT at -192 (score 4.8); CCCCACTATGTTGTGG at -160 (score 5.5)
  nrdA2 (Smlt2842): Ribonucleotide reductase of class Ia (aerobic), alpha subunit (EC 1.17.4.1)
  nrdB2 (Smlt2841): Ribonucleotide reductase of class Ia (aerobic), beta subunit (EC 1.17.4.1)
  Smlt2840: putative flavodoxin
  trxA (Smlt2839): Thioredoxin

Biological process: Deoxyribonucleotide biosynthesis
Effector: Deoxyribonucleotides
Regulator family: NrdR
Regulator locus tag: Smlt0722
Regulog: NrdR - Xanthomonadales
